Pathway: coenzyme A biosynthesis
Organism: Rhodospirillum rubrum (strain ATCC 11170 / ATH 1.1.1 / DSM 467 / LMG 4362 / NCIMB 8255 / S1)

Class: Cofactor biosynthesis

Sub-pathway: CoA from (R)-pantothenate
Step 1 of 5: Type III pantothenate kinase, gene coaX (Rru_A1570), UniProt Q2RU25, EC 2.7.1.33
  (R)-pantothenate + ATP = (R)-4'-phosphopantothenate + ADP + H(+) [RHEA:16373]
  Cofactors: NH4(+), K(+)
  Location: Cytoplasm
  Evidence for the pathway: by sequence model
Step 4 of 5: Phosphopantetheine adenylyltransferase, gene coaD (Rru_A1743), UniProt Q2RTK2, EC 2.7.7.3
  (R)-4'-phosphopantetheine + ATP + H(+) = 3'-dephospho-CoA + diphosphate [RHEA:19801]
  Cofactors: Mg(2+)
  Location: Cytoplasm
  Evidence for the pathway: by sequence model
Step 5 of 5: Dephospho-CoA kinase, gene coaE (Rru_A3612), UniProt Q2RN89, EC 2.7.1.24
  3'-dephospho-CoA + ATP = ADP + CoA + H(+) [RHEA:18245]
  Location: Cytoplasm
  Evidence for the pathway: by sequence model
